RAP1A (RAP1A, member of RAS oncogene family)
Signalling relations curated in SPIKE. Organism: Homo sapiens.

- Member of: RAP1A/B (family)
- Interacts with: TRAF6 (Y2H) [PMID 17145710]; RASGRP2 [PMID 14702343]; RAF1 (IP) [PMID 7791872, 16189514]; RABAC1 (IP) [PMID 16189514]; RASSF5 (Y2H) [PMID 12845325, 17145710]; RAP1GDS1 (IP) [PMID 16189514]; ZHX2 [PMID 7791872]; VHL (Y2H) [PMID 17145710]; RGS14 (IP) [PMID 16189514]; PDE6D (IP) [PMID 16189514]; FTSJ1 (Y2H) [PMID 17145710]; MTNR1A (Y2H) [PMID 17145710]